Reaction: NADH (MNXM10) + H(+) (MNXM1) + pentane (MNXM73202) + O2 (MNXM735438) = pentan-1-ol (MNXM12601) + NAD(+) (MNXM8) + H2O (WATER)
Mass and charge balanced.
Compounds:
- NADH (MNXM10; chebi:57945), C21H27N7O14P2, charge -2, SMILES NC(=O)C1=CN([C@@H]2O[C@H](COP(=O)([O-])OP(=O)([O-])OC[C@H]3O[C@@H](N4C=NC5=C4N=CN=C5N)[C@H](O)[C@@H]3O)[C@@H](O)[C@H]2O)C=CC1
- H(+) (MNXM1; mnx:PROTON), H, charge 1, SMILES [H+]
- pentane (MNXM73202; chebi:37830), C5H12, charge 0, SMILES CCCCC
- O2 (MNXM735438; chebi:15379), O2, charge 0, SMILES O=O
- pentan-1-ol (MNXM12601; chebi:44884), C5H12O, charge 0, SMILES CCCCCO
- NAD(+) (MNXM8; chebi:57540), C21H26N7O14P2, charge -1, SMILES NC(=O)C1=CC=C[N+]([C@@H]2O[C@H](COP(=O)([O-])OP(=O)([O-])OC[C@H]3O[C@@H](N4C=NC5=C4N=CN=C5N)[C@H](O)[C@@H]3O)[C@@H](O)[C@H]2O)=C1
- H2O (WATER; mnx:WATER), H2O, charge 0, SMILES [H]O[H]

The same reaction in each source database:
- MetaCyc: pentane + dioxygen + NADH + H+ => pentan-1-ol + NAD+ + H2O
- ModelSEED: NADH + O2 + H+ + n-pentane = H2O + NAD + 1-Pentanol

Names: butane monooxygenase (soluble)
EC numbers: 1.14.13.230 (butane monooxygenase (soluble))
Source identifiers: MetaCyc RXN-17640, ModelSEED rxn47524
MetaNetX MNXR121057
